Summary of the biosynthesis of HBCs
Elucidation of the Herbicidin Tailoring Pathway Offers Insights into Its Structural Diversity. Hai-Xue Pan, et al. Org Lett. 2019 Mar 1;21(5):1374-1378. PMC6451440, F4

Summary of the biosynthesis of HBCs. (A) Proposed herbicidin A biosynthetic pathway. (B) Proposed biosynthetic network for decorated HBCs derived from 9.
